Automatic matches of the figure's words to Homo sapiens gene names (unchecked): MECR, KLK15, ETF1, PPT1, ABI3, SLC31A1

Caption: Interactions between ethylene, abscisic acid, and nitric oxide signaling pathways in the regulation of seed germination and dormancy. This scheme is based on genetic analyses, microarray data, and physiological studies on seed responsiveness to ABA, ethylene, or NO. ABA binding to PYR/PYL/RCAR receptor induces the formation of a protein complex with PP2C and the inhibition of phosphatase activity. In the absence of ABA, PP2C dephosphorylate SnRK2. When ABA is present, PP2C binding to the receptor releases inhibition of SnRK2 activity, which can phosphorylate downstream targets, including ABI5-related transcription factors. Interactions between ABI3 and ABI5 mediate transcriptional regulation of ABA-responsive genes. Ethylene positively regulates its own biosynthesis, by acting on ACC synthesis catalyzed by ACS and subsequent conversion to ethylene by ACO. This last step is also subject to ABA inhibition. Ethylene is perceived by receptors (among which ETR1) located in the endoplasmic reticulum; its binding leads to the deactivation of the receptors that become enable to recruit CTR1. Release of CTR1 inhibition allows EIN2 to act as a positive regulator of ethylene signaling pathway. EIN2 acts upstream of nuclear transcription factors, such as EIN3, EILs, and ERBPs/ERFs. Ethylene down-regulates ABA accumulation by both inhibiting its synthesis and promoting its inactivation, and also negatively regulates ABA signaling. In germinating seeds, NO enhances ABA catabolism and may also negatively regulate ABA synthesis and perception. Moreover, NO promotes both ethylene synthesis and signaling pathway. ABA, abscisic acid; ABI3, ABA insensitive3; ABI5, ABA insensitive5; ACC, 1-aminocyclopropane 1-carboxylic acid; ACO, ACC oxidase; ACS, ACC synthase; CTR1, constitutive triple response 1; CYP707A, ABA-8′-hydroxylase; EIL, EIN3-like; EIN, ethylene-insensitive; EREBP, ethylene-responsive element binding protein; ERF, ethylene response factor; Et, ethylene; ETR1, ethylene receptor1; NCED, 9-cis-epoxycarotenoid dioxygenase; NO, nitric oxide; PP2C, clade A type 2C protein phosphatases; PYR/PYL/RCAR, pyrabactin resistance1/PYR1-like/regulatory components of ABA receptor; SnRK2, group III sucrose non-fermenting-1-related protein kinase 2; a dashed line is used when regulatory targets are not precisely identified.
Paper: ABA crosstalk with ethylene and nitric oxide in seed dormancy and germination. Erwann Arc, et al. Front Plant Sci. 2013;4:63. PMC3607800, F2
Pathway figure: Interactions between ethylene, abscisic acid, and nitric oxide signaling pathways in the regulation of seed germination and dormancy
